Curated chemical-gene interactions, Comparative Toxicogenomics Database
Organism: Gallus gallus

The compound results in decreased activity of protein:
- PNPLA6 (PMID 20493177)

Compound: 1-(saligenin cyclic phospho)-9-biotinyldiaminononane (MeSH C088489)
